Organism: Homo sapiens
Assembly: Heterotrimer

Components:
iron(3+) (CHEBI:29034), 1 copy
zinc(2+) (CHEBI:29105), 1 copy
calcium(2+) (CHEBI:29108), 8 copies
PPP3CC (Serine/threonine-protein phosphatase 2B catalytic subunit gamma isoform, UniProt P48454), 1 copy
PPP3R1 (Calcineurin subunit B type 1, UniProt P63098), 1 copy
one of CALM1 (Calmodulin-1, UniProt P0DP23), CALM2 (Calmodulin-2, UniProt P0DP24), CALM3 (Calmodulin-3, UniProt P0DP25), 1 copy

EC: 3.1.3.16
Rhea reactions: RHEA:47004, RHEA:20629
Evidence: biological system reconstruction evidence based on inference from background scientific knowledge used in manual assertion (ECO:0005547)
References: PMID 11123943, PMID 8631904, PMID 18296442, PMID 15757646, PMID 27597899, PMID 17640527, PMID 9660947, PMID 22688515, PMID 22343722, PMID 11015619

Complex: Calcineurin-Calmodulin complex, gamma-R1 variant
Complex Portal accession: CPX-1001
Also called: PP2BC-CANB1-CALM complex; Protein phosphatase 3 complex; Protein phosphatase 2B complex; PP2B complex; CnA-CnB-Calm complex; CALM1:PPP3CC:PPP3R1; CALM2:PPP3CC:PPP3R1; CALM3:PPP3CC:PPP3R1

A calcium-dependent, calmodulin-stimulated protein phosphatase complex that is activated by elevated cytoplasmic calcium ion concentrations. Important for many cellular activities such as homeostasis, angiogenesis, myogenesis, adipogenesis, osteogenesis, chondrocyte differentiation, cardiovascular system development, pancreatic beta-cell proliferation, hair follicle cell differentiation and remodeling, and activities of cells of the immune. Plays a pivotal role during nervous system development and in various functions of mature central and peripheral nervous system. Regulates the NFAT signaling cascade by binding to and dephosphorylating NFAT leading to nuclear translocation of this larger complex and increasing the DNA-binding affinity of the NFAT family of transcription factors. Calcineurin also promotes nuclear retention of NFAT by masking nuclear export signals (NES) and preventing NES-dependent nuclear export. Altered calcineurin-NFAT activation can mediate both neuroprotective and neurodegenerative signals and is linked to pathological features of neurodegenerative diseases such as amyotrophic lateral sclerosis, Huntingtons, Parkinsons, and Alzheimers diseases. Modulates Ca2+-dependent inactivation (CDI) of voltage-gated L-type Ca2+ channels. CDI is initiated by Ca2+ binding to channel-associated calmodulin and subsequent activation of calcineurin, which is targeted to L channels by the A-kinase-anchoring protein AKAP5 (CPX-674). Channel activity is activated by phosphorylation of AKAP5-bound Protein Kinase A.

Properties: Calcineurin substrates share a recognition sequence of the formula PxIxIT. At low calcium concentrations, the catalytic subunit (CnA) PPP3CA exists in an inactive state, where the autoinhibitory domain (AID) binds to the active-site cleft of the catalytic domain. Upon an increase in calcium concentration the regulatory subunits Calcineurin B (PPP3R1) and Calmodulin each bind four calcium ions causing a conformational change of the regulatory domain of CnA which leads to activation of the phosphatase.

Gene Ontology: calmodulin-dependent protein phosphatase activity (GO:0033192); cytosol (GO:0005829); negative regulation of calcium ion import across plasma membrane (GO:1905949); positive regulation of calcineurin-NFAT signaling cascade (GO:0070886); calcineurin complex (GO:0005955)